Protein: cdkn1a (cyclin dependent kinase inhibitor 1A)
Species: Canis lupus familiaris
Database: PhosphoSitePlus regulatory sites
Protein type: Cell cycle regulation; Inhibitor
UniProt: Q683K8

Modified sites with a known effect (1):
- S91 phosphorylation: TCTLLPHsPERPEAS | function: protein stabilization | process: cell cycle regulation | PMID 22908227
